Local and systemic signaling involved in lateral root growth in response to local N supply in Arabidopsis and graminaceous species
Signaling pathways underlying nitrogen-dependent changes in root system architecture: from model to crop species. Zhongtao Jia, et al. J Exp Bot. 2020 Jul 25;71(15):4393-4404. PMC7382383, F1

Local and systemic signaling involved in lateral root growth in response to local N supply in Arabidopsis and graminaceous species. In Arabidopsis, NRT1.1-dependent auxin removal from the lateral root (LR) primordium prevents LR elongation into N-depleted sites, while local high NO3– promotes LR elongation involving the NRT1.1–ANR1 signaling pathway that is probably conserved in cereals. Local N signaling is integrated in the shoot via the transcription factor TCP20 and cytokinin (CK) signaling pathways. Local NH4+ stimulates LR emergence in an AMT1;3-dependent manner. OsNAR2.1 and ZmPIN9 modulate polar auxin transport that promotes LR initiation under local high NO3– in rice and maize, respectively. The dashed outline indicates hypothetical functions or signaling steps that require further experimental validation. tZ, trans-zeatin; IPT, isopentenyl transferase.
